CCNG2: innate immunity interactions
Curated in InnateDB. Organism: Homo sapiens.

- CCNG2 interacts with SKP1 (physical association). anti tag coimmunoprecipitation, ovary cancer cell, PMID 18784254; affinity chromatography technology, PMID 18784254
- SKP2 interacts with CCNG2 (physical association). pull down, ovary cancer cell, PMID 18784254; coimmunoprecipitation, epithelial cell, ovary, PMID 18784254; affinity chromatography technology, PMID 18784254